Pathway: malonyl-CoA biosynthesis
Organism: Shigella sonnei (strain Ss046)

Class: Lipid metabolism

Sub-pathway: malonyl-CoA from acetyl-CoA
Step 1 of 1: Acetyl-coenzyme A carboxylase carboxyl transferase subunit alpha, gene accA (SSON_0197), UniProt Q3Z5H3, EC 2.1.3.15
  N(6)-carboxybiotinyl-L-lysyl-[protein] + acetyl-CoA = N(6)-biotinyl-L-lysyl-[protein] + malonyl-CoA [RHEA:54728]
  Location: Cytoplasm
  Evidence for the pathway: by sequence model
Step 1 of 1: Acetyl-coenzyme A carboxylase carboxyl transferase subunit beta, gene accD (SSON_2374), UniProt Q3YZP5, EC 2.1.3.15
  N(6)-carboxybiotinyl-L-lysyl-[protein] + acetyl-CoA = N(6)-biotinyl-L-lysyl-[protein] + malonyl-CoA [RHEA:54728]
  Cofactors: Zn(2+)
  Location: Cytoplasm
  Function: Component of the acetyl coenzyme A carboxylase (ACC) complex. Biotin carboxylase (BC) catalyzes the carboxylation of biotin on its carrier protein (BCCP) and then the CO(2) group is transferred by the transcarboxylase to acetyl-CoA to form malonyl-CoA.
  Evidence for the pathway: by sequence model
